Chorismate biosynthesis in Edwardsiella ictaluri (strain 93-146)

Class: Metabolic intermediate biosynthesis

Sub-pathway: chorismate from D-erythrose 4-phosphate and phosphoenolpyruvate
Step 2 of 7: 3-dehydroquinate synthase, gene aroB (NT01EI_3623), UniProt C5BGQ4, EC 4.2.3.4
  7-phospho-2-dehydro-3-deoxy-D-arabino-heptonate = 3-dehydroquinate + phosphate [RHEA:21968]
  Cofactors: Co(2+), Zn(2+), NAD(+)
  Location: Cytoplasm
  Function: Catalyzes the conversion of 3-deoxy-D-arabino-heptulosonate 7-phosphate (DAHP) to dehydroquinate (DHQ).
  Evidence for the pathway: by sequence model
Step 3 of 7: 3-dehydroquinate dehydratase, gene aroQ (NT01EI_3499), UniProt C5BEW3, EC 4.2.1.10
  3-dehydroquinate = 3-dehydroshikimate + H2O [RHEA:21096]
  Evidence for the pathway: by sequence model
Step 4 of 7: Shikimate dehydrogenase (NADP(+)), gene aroE (NT01EI_3555), UniProt C5BF12, EC 1.1.1.25
  shikimate + NADP(+) = 3-dehydroshikimate + NADPH + H(+) [RHEA:17737]
  Evidence for the pathway: by sequence model
Step 6 of 7: 3-phosphoshikimate 1-carboxyvinyltransferase, gene aroA (NT01EI_2457), UniProt Q9X4H2, EC 2.5.1.19
  3-phosphoshikimate + phosphoenolpyruvate => 5-O-(1-carboxyvinyl)-3-phosphoshikimate + phosphate [RHEA:21256]
  Location: Cytoplasm
  Evidence for the pathway: by sequence model
Step 7 of 7: Chorismate synthase, gene aroC (NT01EI_2754), UniProt C5BAF2, EC 4.2.3.5
  5-O-(1-carboxyvinyl)-3-phosphoshikimate = chorismate + phosphate [RHEA:21020]
  Cofactors: FMNH2
  Function: Catalyzes the anti-1,4-elimination of the C-3 phosphate and the C-6 proR hydrogen from 5-enolpyruvylshikimate-3-phosphate (EPSP) to yield chorismate, which is the branch point compound that serves as the starting substrate for the three terminal pathways of aromatic amino acid biosynthesis. This reaction introduces a second double bond into the aromatic ring system.
  Evidence for the pathway: by sequence model
